baicalin
Rattus norvegicus, Comparative Toxicogenomics Database, MeSH C038044

Baicalin results in decreased expression of protein:
- Il6, Myd88, Nos2, Ptgs2, Tlr4, Tnf (PMID 22019745)

Baicalin results in decreased expression of mRNA:
- Il6, Nos2, Ptgs2, Tnf (PMID 22019745)

Baicalin results in increased expression of mRNA:
- Ache, Prima1 (PMID 27019979)
- Hmox1 (PMID 16824337)

Baicalin results in increased expression of protein:
- Hmox1 (PMID 16824337)
- Nfkbia (PMID 22019745)

Interactions in context:
- baicalin results in increased expression of and results in increased activity of ACHE protein (PMID 27019979)
- baicalin inhibits the reaction [Hydrogen Peroxide affects the localization of and results in increased activity of ALOX5 protein] (PMID 20139896)
- baicalin inhibits the reaction [Streptozocin results in decreased expression of ANGPT1 mRNA] (PMID 34414639)
- baicalin inhibits the reaction [Lipopolysaccharides results in increased phosphorylation of ATF2 protein] (PMID 24312512)
- baicalin inhibits the reaction [Rotenone affects the expression of BAX protein] (PMID 25423838)
- baicalin inhibits the reaction [Rotenone affects the expression of BCL2 protein] (PMID 25423838)
- baicalin inhibits the reaction [Rotenone affects the expression of CASP3 protein] (PMID 25423838)
- baicalin inhibits the reaction [TGFB1 protein results in increased expression of COL1A2 mRNA] (PMID 19474275)
- baicalin inhibits the reaction [tert-Butylhydroperoxide results in increased activity of GOT1 protein] (PMID 15645217)
- baicalin inhibits the reaction [tert-Butylhydroperoxide results in increased activity of GPT protein] (PMID 15645217)
- baicalin inhibits the reaction [Streptozocin results in increased phosphorylation of HSPB1 protein] (PMID 34414639)
- baicalin inhibits the reaction [Streptozocin results in decreased expression of INS1 protein] (PMID 34414639)
- baicalin inhibits the reaction [ITGA4 protein results in increased expression of KDR protein] (PMID 36731809)
- baicalin inhibits the reaction [ITGA4 protein results in increased expression of VEGFA protein] (PMID 36731809)
- baicalin inhibits the reaction [Streptozocin results in increased phosphorylation of MAPK1 protein] (PMID 34414639)
- baicalin inhibits the reaction [Streptozocin results in increased phosphorylation of MAPK3 protein] (PMID 34414639)
- baicalin inhibits the reaction [Lipopolysaccharides results in increased expression of NOS2 mRNA] (PMID 24312512)
- baicalin inhibits the reaction [Lipopolysaccharides results in increased expression of NOS2 protein] (PMID 24312512)
- mifobate inhibits the reaction [baicalin inhibits the reaction [Lipopolysaccharides results in increased expression of NOS2 mRNA]] (PMID 24312512)
- baicalin inhibits the reaction [Lipopolysaccharides results in increased expression of and results in increased phosphorylation of and results in decreased activity of PPARG protein] (PMID 24312512)
- baicalin affects the localization of and results in decreased expression of RELA protein (PMID 22019745)
- baicalin inhibits the reaction [Streptozocin results in decreased expression of TEK mRNA] (PMID 34414639)
- baicalin inhibits the reaction [Streptozocin results in decreased expression of TGFB1 mRNA] (PMID 34414639)
- baicalin inhibits the reaction [Lipopolysaccharides results in increased expression of TLR4 protein] (PMID 24312512)
- baicalin inhibits the reaction [Paraquat results in increased expression of TNF protein] (PMID 16824337)
- baicalin inhibits the reaction [Streptozocin results in increased expression of USP27X protein] (PMID 34414639)
- baicalin inhibits the reaction [Streptozocin results in decreased expression of VEGFC mRNA] (PMID 34414639)

Effects on cell and tissue processes:
- baicalin inhibits the reaction [[Streptozocin results in decreased collagen fibril organization] which results in decreased abundance of Hydroxyproline], in Skin (PMID 34414639)
- baicalin inhibits the reaction [Streptozocin affects eating behavior] (PMID 34414639)
- baicalin inhibits the reaction [[Streptozocin affects glutathione metabolic process] which results in decreased abundance of Glutathione], in Skin (PMID 34414639)
- baicalin inhibits the reaction [[Streptozocin affects lipid catabolic process] which results in increased abundance of Malondialdehyde], in Skin (PMID 34414639)
- baicalin inhibits the reaction [[Streptozocin affects nitric oxide metabolic process] which results in increased abundance of Nitric Oxide], in Skin (PMID 34414639)
- baicalin inhibits the reaction [Rotenone results in increased positive regulation of apoptotic process], in PC12 Cells (PMID 25423838)
- baicalin inhibits the reaction [Rotenone results in increased positive regulation of reactive oxygen species biosynthetic process], in PC12 Cells (PMID 25423838)
